2,3,5-trimethyl-6-(12-hydroxy-5,10-dodecadiynyl)-1,4-benzoquinone
Homo sapiens, Comparative Toxicogenomics Database, MeSH C036837

2,3,5-trimethyl-6-(12-hydroxy-5,10-dodecadiynyl)-1,4-benzoquinone results in decreased activity of protein:
- ALOX5 (PMID 2724698)
- TRPC6 (PMID 22308955)

2,3,5-trimethyl-6-(12-hydroxy-5,10-dodecadiynyl)-1,4-benzoquinone results in increased activity of protein:
- CASP3 (PMID 22308955)
- HSD11B2 (PMID 18032417)

2,3,5-trimethyl-6-(12-hydroxy-5,10-dodecadiynyl)-1,4-benzoquinone results in increased expression of protein:
- TNFRSF10B (PMID 17645780)

Interactions in context:
- [2,3,5-trimethyl-6-(12-hydroxy-5,10-dodecadiynyl)-1,4-benzoquinone co-treated with Leukotriene B4] results in decreased expression of HSD11B2 protein (PMID 18032417)
- Leukotriene B4 inhibits the reaction [2,3,5-trimethyl-6-(12-hydroxy-5,10-dodecadiynyl)-1,4-benzoquinone results in increased activity of HSD11B2 protein] (PMID 18032417)
- 2,3,5-trimethyl-6-(12-hydroxy-5,10-dodecadiynyl)-1,4-benzoquinone inhibits the reaction [acenaphthenequinone results in increased expression of RELA protein] (PMID 17925309)

Effects on cell and tissue processes:
- 2,3,5-trimethyl-6-(12-hydroxy-5,10-dodecadiynyl)-1,4-benzoquinone affects cellular calcium ion homeostasis, in Stomach, Cell Line, Tumor, Intracellular Space (PMID 22308955)
- [2,3,5-trimethyl-6-(12-hydroxy-5,10-dodecadiynyl)-1,4-benzoquinone affects cellular calcium ion homeostasis] which results in increased abundance of Calcium, in Stomach, Cell Line, Tumor, Intracellular Space (PMID 22308955)
- 2,3,5-trimethyl-6-(12-hydroxy-5,10-dodecadiynyl)-1,4-benzoquinone inhibits the reaction [N-arachidonoylalanine results in decreased cellular metabolic process], in Hypopharynx, Cell Line, Tumor (PMID 27411387)
- 2,3,5-trimethyl-6-(12-hydroxy-5,10-dodecadiynyl)-1,4-benzoquinone inhibits the reaction [N-arachidonoylalanine results in decreased cellular metabolic process], in Larynx, Cell Line, Tumor (PMID 27411387)
- 2,3,5-trimethyl-6-(12-hydroxy-5,10-dodecadiynyl)-1,4-benzoquinone inhibits the reaction [synaptamide results in decreased cellular metabolic process], in Hypopharynx, Cell Line, Tumor (PMID 27411387)
- 2,3,5-trimethyl-6-(12-hydroxy-5,10-dodecadiynyl)-1,4-benzoquinone inhibits the reaction [synaptamide results in decreased cellular metabolic process], in Larynx, Cell Line, Tumor (PMID 27411387)
- 2,3,5-trimethyl-6-(12-hydroxy-5,10-dodecadiynyl)-1,4-benzoquinone results in decreased cellular metabolic process, in Stomach, Cell Line, Tumor (PMID 22308955)
- 2,3,5-trimethyl-6-(12-hydroxy-5,10-dodecadiynyl)-1,4-benzoquinone affects channel activity, in Stomach, Cell Line, Tumor (PMID 22308955)
- 2,3,5-trimethyl-6-(12-hydroxy-5,10-dodecadiynyl)-1,4-benzoquinone results in decreased leukocyte migration, in Monocytes, Cell Line, Tumor (PMID 23539630)
